Schematic diagram of Treg cell development
Transcriptional regulation and development of regulatory T cells. Wonyong Lee, et al. Exp Mol Med. 2018 Mar;50(3):e456. PMC5898904, F2

Schematic diagram of Treg cell development. tTreg cells develop in the thymus by two-step process. First, high-affinity tissue-restricted self-antigens presented by medullary thymic epithelial cells (mTECs) or bone-marrow derived antigen-presenting cells (BM-APCs) derive single-positive (SP) T cells into Treg pathway. Second, cytokine IL-2 or IL-15 derives the precursor cells into fully committed tTreg cells. pTreg cells develop in the periphery by environmental antigens such as microbial antigens or food antigens presented by mucosal tissue-resident dendritic cells (DCs). TGF-β, retinoic acids (RAs) and short chain fatty acids (SCFAs) produced in the immunosuppressive environments promote pTreg development.
